Glutamine catabolic process 4 (Mouse)
GO-CAM causal activity model. Organism: Mus musculus.
Gene products: Gls, Glud1, Slc38a1

Activities:
1. L-glutamine transmembrane transporter activity, enabled by Slc38a1 [PMID 11325958]
   occurs in: plasma membrane [PMID 11325958]
   is causally upstream of step 2 (Gls glutaminase activity)

2. glutaminase activity, enabled by Gls [PMID 16641247, PMID 22228304, PMID 9170104]
   water + L-glutamine zwitterion => ammonium + L-glutamate(1-)
   occurs in: mitochondrial matrix [PMID 22228304]
   part of: L-glutamine catabolic process (primary input L-glutamine zwitterion) [PMID 16641247]
   small-molecule activator (+): hydrogenphosphate [PMID 22228304]
   provides input for step 3 (Glud1 L-glutamate dehydrogenase [NAD(P)+] activity)

3. L-glutamate dehydrogenase [NAD(P)+] activity, enabled by Glud1 [PMID 19015267]
   L-glutamate(1-) + NAD(P)(+) + water => ammonium + NAD(P)H + hydron
   occurs in: mitochondrial matrix [PMID 39121856]
   part of: L-glutamate catabolic process (part of L-glutamine catabolic process (primary input L-glutamine zwitterion)) [PMID 39121856]